Organism: Lactobacillaceae
Source: RegPrecise 3
Regulator type: Transcription factor
Genomes: Leuconostoc mesenteroides subsp. mesenteroides ATCC 8293 (77 genes); Oenococcus oeni PSU-1 (36 genes); Lactobacillus plantarum WCFS1 (126 genes); Lactobacillus johnsonii NCC 533 (57 genes); Lactobacillus acidophilus NCFM (70 genes); Pediococcus pentosaceus ATCC 25745 (83 genes); Lactobacillus sakei subsp. sakei 23K (62 genes); Lactobacillus delbrueckii subsp. bulgaricus ATCC BAA-365 (8 genes); Lactobacillus casei ATCC 334 (69 genes); Lactobacillus fermentum IFO 3956 (51 genes); Lactobacillus salivarius subsp. salivarius UCC118 (81 genes); Lactobacillus brevis ATCC 367 (58 genes); Lactobacillus helveticus DPC 4571 (29 genes); Lactobacillus reuteri JCM 1112 (53 genes); Lactobacillus rhamnosus GG (68 genes)
Most common sites: ATGAAAGCGCTATACT, TTGAAAACACTTTCAA, TAGAAACCGCTTATTT, ATTAAAACGTTTTCAT, ATGTAATCGTTTACAT, ATGCAAGCGCTTTACA

Regulated gene orthologs, most conserved first:
- spxB (Pyruvate oxidase (EC 1.2.3.3)): 11 of 15 genomes (LEUM_0977, lp_3589, LJ1853, LBA1974, PEPE_1252, LSA1830, LBUL_2034, LSEI_1784, LSL_1372, LVIS_0313, LGG_01836)
- nplT (Neopullulanase (EC 3.2.1.135)): 11 of 15 genomes (LEUM_0828, OEOE_0040, lp_3627, LJ0212, LBA1871, LSEI_0980, LAF_0739, LSL_1295, LVIS_2180, lhv_2001, LAR_0078)
- galM (Aldose 1-epimerase (EC 5.1.3.3); Galactose mutarotase and related enzymes): 11 of 15 genomes (LEUM_1311, lp_1731, LJ0861, LBA1457, LSA0767, LSEI_0668, LAF_1662, LSL_1281, lhv_1499, LAR_1448, LGG_00657)
- pepQ (Xaa-Pro dipeptidase (EC 3.4.13.9)): 11 of 15 genomes (LEUM_0543, lp_2258, LJ0490, LBA0430, PEPE_1251, LSA0414, LBUL_1474, LSEI_0808, LSL_0419, LVIS_1204, lhv_0456)
- ptsI (Phosphoenolpyruvate-protein kinase, PTS system component (EC 2.7.3.9)): 11 of 15 genomes (LEUM_1779, OEOE_0647, lp_1274, LJ0817, LBA0640, PEPE_0610, LBUL_0513, LAF_1735, LSL_0389, lhv_0687, LAR_1255)
- pdhA (Dihydrolipoamide dehydrogenase complex (EC 1.8.1.4), E1 component alpha-subunit): 11 of 15 genomes (LEUM_0737, OEOE_0328, lp_2154, PEPE_1773, LSA1085, LSEI_1305, LAF_1140, LSL_0153, LVIS_1410, LAR_0608, LGG_01320)
- pdhB (Dihydrolipoamide dehydrogenase complex (EC 1.8.1.4), E1 component beta-subunit): 11 of 15 genomes (LEUM_0738, OEOE_0329, lp_2153, PEPE_1772, LSA1084, LSEI_1306, LAF_1139, LSL_0154, LVIS_1409, LAR_0609, LGG_01321)
- pdhC (Dihydrolipoamide dehydrogenase complex (EC 1.8.1.4), E2 component): 11 of 15 genomes (LEUM_0739, OEOE_0330, lp_2152, PEPE_1771, LSA1083, LSEI_1307, LAF_1138, LSL_0155, LVIS_1408, LAR_0610, LGG_01322)
- pdhD (Dihydrolipoamide dehydrogenase complex (EC 1.8.1.4), E3 component): 11 of 15 genomes (LEUM_0740, OEOE_0331, lp_2151, PEPE_1770, LSA1082, LSEI_1308, LAF_1137, LSL_0156, LVIS_1407, LAR_0611, LGG_01323)
- galK (Galactokinase (EC 2.7.1.6)): 11 of 15 genomes (LEUM_0883, LJ0859, LBA1459, LSA0764, LSEI_0664, LAF_1792, LSL_0381, LVIS_1904, lhv_1501, LAR_1662, LGG_00653)
- galT (Galactose-1-phosphate uridylyltransferase (EC 2.7.7.10)): 11 of 15 genomes (LEUM_0884, LJ0860, LBA1458, LSA0766, LSEI_0666, LAF_1791, LSL_0383, LVIS_1902, lhv_1500, LAR_1661, LGG_00655)
- lplA1 (Lipoate-protein ligase A): 10 of 15 genomes (LEUM_0736, OEOE_0327, PEPE_1774, LSA0934, LSEI_1473, LAF_1136, LSL_0157, LVIS_0180, LAR_1565, LGG_01479)
- treP (Trehalose-specific PTS system, EIIABC component (EC 2.7.1.69)): 10 of 15 genomes (LEUM_0507, OEOE_1342, lp_3240, LJ0760, LBA1012, PEPE_1804, LSA1200, LSEI_0631, LSL_1512, LGG_00603)
- treA (Trehalose-6-phosphate hydrolase (EC 3.2.1.93)): 10 of 15 genomes (LEUM_0509, OEOE_1340, lp_0263, LJ0758, LBA1014, PEPE_1806, LSA1199, LSEI_0630, LSL_1514, LGG_00602)
- ccpA (Carbon catabolism global transcriptional regulator CcpA, LacI family): 10 of 15 genomes (LEUM_0544, OEOE_0684, lp_2256, LJ0491, LBA0431, PEPE_1250, LSEI_0809, LVIS_1203, lhv_0457, LGG_00793)
- manL (Mannose-specific PTS system, IIAB component (EC 2.7.1.69)): 9 of 15 genomes (LEUM_1768, lp_0575, LJ0503, LBA0452, PEPE_1518, LSA0449, LAF_0391, LSL_0086, lhv_0480)
- manM (Mannose-specific PTS system, IIC component (EC 2.7.1.69)): 9 of 15 genomes (LEUM_1767, lp_0576, LJ0504, LBA0455, PEPE_1517, LSA0450, LAF_0392, LSL_0087, lhv_0481)
- manN (Mannose-specific PTS system, IID component (EC 2.7.1.69)): 9 of 15 genomes (LEUM_1766, lp_0577, LJ0505, LBA0456, PEPE_1516, LSA0451, LAF_0393, LSL_0088, lhv_0482)
- manO (Predicted regulator of the mannose operon, ManO): 9 of 15 genomes (LEUM_1765, lp_0583, LJ0506, LBA0457, PEPE_1515, LSA0452, LAF_0394, LSL_0560, lhv_0483)
- ptsH (Phosphotransferase system, HPr-related protein): 9 of 15 genomes (LEUM_1780, lp_1273, LJ0816, LBA0639, PEPE_0609, LBUL_0512, LSL_0388, lhv_0686, LAR_1256)
- mapA (Maltose phosphorylase (EC 2.4.1.8) / Trehalose phosphorylase (EC 2.4.1.64)): 9 of 15 genomes (LEUM_0995, lp_1730, LJ0213, LBA1870, PEPE_0967, LSEI_0982, LSL_1280, LVIS_0358, lhv_2000)
- glpF2 (Glycerol uptake facilitator protein): 9 of 15 genomes (LEUM_1392, OEOE_0349, lp_3436, LBA1436, LSA1170, LBUL_0058, LSL_1630, LVIS_1619, LAR_1640)
- rbsD (Ribose ABC transport system, high affinity permease RbsD (TC 3.A.1.2.1)): 9 of 15 genomes (OEOE_1613, lp_3659, LBA1484, PEPE_1698, LSA0201, LSEI_0307, LAF_1737, LVIS_1589, LAR_0400)
- treR (Trehalose utilization transcriptional regulator TreR, GntR family): 9 of 15 genomes (OEOE_1339, lp_0262, LJ0759, LBA1013, PEPE_1805, LSA1201, LSEI_0629, LSL_1513, LGG_00601)
- gabD (Succinate-semialdehyde dehydrogenase [NAD] (EC 1.2.1.24); Succinate-semialdehyde dehydrogenase [NADP+] (EC 1.2.1.16)): 9 of 15 genomes (lp_3092, LJ0671, LBA1632, PEPE_1821, LSEI_2278, LAF_0045, LSL_1298, LVIS_0323, LAR_0033)
- lacL (Beta-galactosidase large subunit (EC 3.2.1.23)): 9 of 15 genomes (lp_3483, LJ0855, LBA1467, PEPE_0205, LSA1711, LAF_0247, LVIS_2259, lhv_1549, LAR_0276)
- lacM (Beta-galactosidase small subunit (EC 3.2.1.23)): 9 of 15 genomes (lp_3484, LJ0854, LBA1468, PEPE_0204, LSA1710, LAF_0248, LVIS_2258, lhv_1550, LAR_0277)
- rbsK (Ribokinase (EC 2.7.1.15)): 8 of 15 genomes (LEUM_0794, OEOE_1612, lp_0500, LBA0587, PEPE_1699, LSA0202, LAF_1738, LAR_0399)
- pgi (Glucose-6-phosphate isomerase (EC 5.3.1.9)): 8 of 15 genomes (LEUM_0355, OEOE_0636, lp_2502, LBA0752, LSEI_1126, LAF_1686, lhv_0795, LAR_0415)
- araB (Ribulokinase (EC 2.7.1.16)): 8 of 15 genomes (LEUM_0854, OEOE_0227, lp_3556, PEPE_0163, LSA1859, LAF_1558, LVIS_1742, LAR_0468)
- pyk (Pyruvate kinase (EC 2.7.1.40)): 8 of 15 genomes (LEUM_0775, LJ1080, LBA0957, PEPE_1092, LAF_0868, LVIS_0765, lhv_1050, LAR_0722)
- pmi (Mannose-6-phosphate isomerase (EC 5.3.1.8)): 8 of 15 genomes (OEOE_0249, LJ0916, LBA0745, PEPE_1334, LSA1146, LSL_1613, LVIS_1656, lhv_0789)
- lacS (Lactose and galactose permease): 7 of 15 genomes (LEUM_0880, lp_3468, LJ0260, PEPE_0512, LAF_0779, lhv_1543, LAR_1033)
- araA (L-arabinose isomerase (EC 5.3.1.4)): 7 of 15 genomes (LEUM_0852, lp_3554, PEPE_0165, LSA1856, LAF_1554, LVIS_1740, LAR_0470)
- araE (Arabinose-proton symporter): 7 of 15 genomes (LEUM_0853, lp_3557, PEPE_0162, LSA1860, LAF_1555, LVIS_1743, LAR_0467)
- araD (L-ribulose-5-phosphate 4-epimerase (EC 5.1.3.4)): 7 of 15 genomes (LEUM_0855, lp_3555, PEPE_0164, LSA1857, LAF_1557, LVIS_1741, LAR_0469)
- pgmB (Beta-phosphoglucomutase (EC 5.4.2.6)): 7 of 15 genomes (LEUM_0997, LJ0214, LBA1869, PEPE_0966, LSEI_0983, LSL_1279, lhv_1999)
- fruR (Fructose utilization transcriptional regulator FruR, DeoR family): 7 of 15 genomes (lp_2095, LJ0570, LBA1779, PEPE_1166, LSA1048, LBUL_1889, lhv_1846)
- fruB (1-phosphofructokinase (EC 2.7.1.56)): 7 of 15 genomes (lp_2096, LJ0571, LBA1778, PEPE_1165, LSA1049, LBUL_1888, lhv_1845)
- fruA (Fructose-specific PTS system, IIABC component (EC 2.7.1.69)): 7 of 15 genomes (lp_2097, LJ0572, LBA1777, PEPE_1164, LSA1050, LBUL_1887, lhv_1844)
- glpK (Glycerol kinase (EC 2.7.1.30)): 7 of 15 genomes (lp_0370, PEPE_1623, LSA0649, LSEI_0662, LSL_0110, LVIS_0238, LGG_00644)
- scrA (Sucrose-specific PTS system, IIABC component (EC 2.7.1.69)): 7 of 15 genomes (lp_0185, LJ0519, LBA0401, PEPE_0518, LSA1792, LAF_1578, LSL_0066)
- coaA (Pantothenate kinase (EC 2.7.1.33)): 6 of 15 genomes (LEUM_1881, lp_0913, LSA0138, LAF_1646, LSL_1538, LAR_1512)
- rbsR (Ribose operon transcriptional regulator, LacI family): 6 of 15 genomes (LEUM_0795, OEOE_0146, PEPE_1700, LSA0203, LSEI_0306, LGG_00372)
- bglA (6-phospho-beta-glucosidase (EC 3.2.1.86)): 6 of 15 genomes (OEOE_0340, lp_0440, LJ0182, LBA0874, PEPE_0106, LVIS_0465)
- bglB (Beta-glucosidase (EC 3.2.1.21); 6-phospho-beta-glucosidase (EC 3.2.1.86)): 6 of 15 genomes (OEOE_1210, lp_3011, LJ0194, LBA0885, PEPE_1776, lhv_0941)
- glpD (Alpha-glycerophosphate oxidase (EC 1.1.3.21)): 6 of 15 genomes (lp_0371, PEPE_1624, LSA0650, LSEI_0661, LSL_0111, LGG_00643)
- glpF (Glycerol uptake facilitator protein): 6 of 15 genomes (lp_0372, PEPE_1625, LSA0651, LSEI_0660, LSL_0112, LGG_00642)
- dhaT (1,3-propanediol dehydrogenase (EC 1.1.1.202)): 6 of 15 genomes (lp_3051, PEPE_0276, LSA0122, LAF_0741, LVIS_2191, LAR_0029)
- scrB (Sucrose-6-phosphate hydrolase (EC 3.2.1.26)): 6 of 15 genomes (lp_0187, LJ0518, LBA0400, PEPE_0519, LSA1793, LSL_0065)
- scrR (Sucrose operon repressor ScrR, LacI family): 6 of 15 genomes (lp_0188, LJ0517, LBA0399, PEPE_0520, LSA1794, LSL_0064)
- adhE (Alcohol dehydrogenase (EC 1.1.1.1); Acetaldehyde dehydrogenase (EC 1.2.1.10)): 6 of 15 genomes (LJ1766, LBA0461, LSA0379, LAF_0277, LVIS_0119, LAR_0310)
- lp_0827 (Conserved hypothetical protein): 6 of 15 genomes (PEPE_0479, LSA0428, LAF_0383, LSL_1300, LVIS_0695, LAR_0406)
- rpiA (Ribose 5-phosphate isomerase A (EC 5.3.1.6)): 5 of 15 genomes (LEUM_0793, OEOE_1611, LBA0588, LSA1685, LSL_1806)
- malT2 (Predicted maltose/maltodextrin permease): 5 of 15 genomes (LEUM_0827, OEOE_0041, lp_3533, LVIS_2179, LAR_1508)
- malT (Predicted maltose/maltodextrin permease): 5 of 15 genomes (LEUM_0994, lp_1729, PEPE_0968, LSL_1282, LVIS_0357)
- lhv_0924 (Predicted transcriptional regulator, GntR family): 5 of 15 genomes (OEOE_1211, lp_0152, PEPE_1777, lhv_0924, LGG_02679)
- pts20B (PTS system, cellobiose-specific IIB component (EC 2.7.1.69)): 5 of 15 genomes (OEOE_0338, lp_2781, PEPE_0281, LSEI_2817, LGG_02823)
- pts20A (PTS system, cellobiose-specific IIA component (EC 2.7.1.69)): 5 of 15 genomes (OEOE_0339, lp_2780, PEPE_0282, LSEI_2818, LGG_02824)
- malR3 (Predicted maltose/maltodextrin utilization transcriptional regulator MalR3, LacI family): 5 of 15 genomes (OEOE_0042, lp_3625, LAF_0740, LVIS_2178, LAR_0083)
- rbsP (Predicted ribose permease): 5 of 15 genomes (OEOE_1614, lp_0498, LAF_1736, LVIS_1588, LAR_0401)
- guaA (GMP synthase (EC 6.3.5.2)): 5 of 15 genomes (lp_0914, LJ0229, PEPE_0412, LSA0139, LSL_1537)
- adhX (Zn conatining alcohol dehydrogenase): 5 of 15 genomes (lp_3054, PEPE_0182, LSA0542, LAF_0797, LSL_1748)
- ydgI (Putative NAD(P)H nitroreductase): 5 of 15 genomes (lp_2968, LJ1256, LSEI_0717, LSL_0134, LGG_00706)
- gntP (H+/gluconate symporter related permease): 5 of 15 genomes (PEPE_1360, LSA0299, LSEI_0229, LVIS_1586, LGG_00277)
- galE (UDP-glucose 4-epimerase (EC 5.1.3.2)): 5 of 15 genomes (LSA0765, LSEI_0665, LSL_0382, LVIS_1903, LGG_00654)
- galR (Galactose utilization transcriptional regulator GalR, LacI family): 5 of 15 genomes (LSEI_0667, LAF_1790, LVIS_1901, LAR_1660, LGG_00656)
- adhA (Alcohol dehydrogenase, Zn-dependent (EC 1.1.1.1)): 4 of 15 genomes (LEUM_1919, OEOE_0527, LSA1702, LVIS_0254)
- ndk (Nucleoside diphosphate kinase (EC 2.7.4.6)): 4 of 15 genomes (LEUM_1571, lp_0242, LSEI_0748, LAR_0192)
- sufC (Iron-sulfur cluster assembly ATPase protein): 4 of 15 genomes (LEUM_2038, lp_1468, LSA1113, LSL_1881)
- sufD (Iron-sulfur cluster assembly protein): 4 of 15 genomes (LEUM_2037, lp_1469, LSA1112, LSL_1880)
- sufS (Cysteine desulfurase (EC 2.8.1.7), SufS subfamily): 4 of 15 genomes (LEUM_2036, lp_1470, LSA1111, LSL_1879)
- sufA (Fe-S cluster formation protein, NifU-like): 4 of 15 genomes (LEUM_2035, lp_1471, LSA1110, LSL_1878)
- sufB (Fe-S cluster assembly ABC-type transport system, permease component): 4 of 15 genomes (LEUM_2034, lp_1472, LSA1109, LSL_1877)
- fmpA (Predicted mannose specific PTS system, IIA component): 4 of 15 genomes (LEUM_1273, OEOE_1204, LJ1656, LSEI_0559)
- lacZ (Beta-galactosidase (EC 3.2.1.23)): 4 of 15 genomes (LEUM_1064, lp_3469, LAF_0780, LAR_1032)
- LVIS_0439 (Sugar phosphate isomerase/epimerase): 4 of 15 genomes (LEUM_0500, OEOE_1669, lp_3566, LVIS_0439)
- yghZ (Predicted oxidoreductase, aryl-alcohol dehydrogenase related): 4 of 15 genomes (LEUM_1315, lp_3489, PEPE_0112, LSA0260)
- xylA (Xylose isomerase (EC 5.3.1.5)): 4 of 15 genomes (LEUM_0130, PEPE_0187, LAF_0402, LVIS_0183)
- xylB (Xylulose kinase (EC 2.7.1.17)): 4 of 15 genomes (LEUM_0131, PEPE_0188, LAF_0403, LVIS_0184)
- agl3 (Alpha-glucosidase (EC 3.2.1.20)): 4 of 15 genomes (lp_3534, LJ0569, LBA1812, LAR_0972)
- mtlA (Mannitol-specific PTS system, IIBC component (EC 2.7.1.69)): 4 of 15 genomes (lp_0230, LSEI_2888, LSL_1620, LGG_02912)
- mtlF (Mannitol-specific PTS system, mannitol-specific IIA component (EC 2.7.1.69)): 4 of 15 genomes (lp_0232, LSEI_2886, LSL_1619, LGG_02910)
- mtlD (Mannitol-1-phosphate 5-dehydrogenase (EC 1.1.1.17)): 4 of 15 genomes (lp_0233, LSEI_2885, LSL_1618, LGG_02909)
- pck (Phosphoenolpyruvate carboxykinase (EC 4.1.1.49)): 4 of 15 genomes (lp_3418, LJ0149, LSL_0395, LGG_01876)
- adc (Probable acetoacetate decarboxylase): 4 of 15 genomes (lp_0061, LSEI_0716, LSL_0135, LGG_00705)
- sorD (Sorbitol-6-phosphate 2-dehydrogenase (EC 1.1.1.140)): 4 of 15 genomes (lp_3657, LSEI_2729, LSL_1894, LGG_02722)
- srlM (Sorbitol operon transcription regulator): 4 of 15 genomes (lp_3656, LSEI_2728, LSL_1893, LGG_02721)
- dhaK (Phosphoenolpyruvate-dihydroxyacetone phosphotransferase (EC 2.7.1.121), dihydroxyacetone binding subunit DhaK): 4 of 15 genomes (lp_0168, LBA1433, PEPE_1662, LSL_1633)
- dhaL (Phosphoenolpyruvate-dihydroxyacetone phosphotransferase (EC 2.7.1.121), ADP-binding subunit DhaL): 4 of 15 genomes (lp_0169, LBA1434, PEPE_1661, LSL_1632)
- dhaM (Phosphoenolpyruvate-dihydroxyacetone phosphotransferase (EC 2.7.1.121), subunit DhaM; DHA-specific IIA component): 4 of 15 genomes (lp_0170, LBA1435, PEPE_1660, LSL_1631)
- LBA0884 (PTS system, IIC component): 4 of 15 genomes (lp_3010, LJ0193, LBA0884, PEPE_1775)
- hcaD (NADH peroxidase (EC 1.11.1.1)): 4 of 15 genomes (lp_2544, LBA1401, PEPE_1619, LSL_0137)
- pnuC (NrdR-regulated deoxyribonucleotide transporter; Nicotinamide mononucleotide transporter): 4 of 15 genomes (LJ0643, LBA1653, LVIS_0311, LGG_01221)
- pfk (6-phosphofructokinase (EC 2.7.1.11)): 4 of 15 genomes (LJ1079, LBA0956, PEPE_1093, lhv_1049)
- lacX (Aldose 1-epimerase): 4 of 15 genomes (LJ0171, PEPE_1763, LSEI_2598, LGG_02577)
- glgB (1,4-alpha-glucan (glycogen) branching enzyme, GH-13-type (EC 2.4.1.18)): 4 of 15 genomes (LBA0680, LSEI_2040, LSL_1294, LGG_02027)
- glgC (Glucose-1-phosphate adenylyltransferase (EC 2.7.7.27)): 4 of 15 genomes (LBA0681, LSEI_2039, LSL_1293, LGG_02026)
- glgD (Glucose-1-phosphate adenylyltransferase (EC 2.7.7.27)): 4 of 15 genomes (LBA0682, LSEI_2038, LSL_1292, LGG_02025)
- glgA (Glycogen synthase, ADP-glucose transglucosylase (EC 2.4.1.21)): 4 of 15 genomes (LBA0683, LSEI_2037, LSL_1291, LGG_02024)
- glgP (Glycogen phosphorylase (EC 2.4.1.1)): 4 of 15 genomes (LBA0685, LSEI_2036, LSL_1290, LGG_02023)
- amy1 (Neopullulanase (EC 3.2.1.135)): 4 of 15 genomes (LBA0686, LSEI_2035, LSL_1289, LGG_02022)
- arcD (Arginine/ornithine antiporter ArcD): 4 of 15 genomes (PEPE_1628, LAF_1176, LVIS_2031, LAR_1455)
- lulA (Lactate utilization protein A): 4 of 15 genomes (LSEI_2070, LSL_1117, LAR_0364, LGG_02071)
- lulC (Lactate utilization protein C): 4 of 15 genomes (LSEI_2069, LSL_1116, LAR_0363, LGG_02070)
- lulB (Lactate utilization protein B): 4 of 15 genomes (LSEI_2068, LSL_1115, LAR_0362, LGG_02069)
- xynT (Na+/xyloside symporter): 3 of 15 genomes (LEUM_1245, PEPE_0185, LVIS_0463)
- fmpB (Predicted mannose specific PTS system, IIB component): 3 of 15 genomes (LEUM_1272, LJ1655, LSEI_0560)
- fmpC (Predicted mannose specific PTS system, IIC component): 3 of 15 genomes (LEUM_1271, LJ1654, LSEI_0561)
- fmpD (Predicted mannose specific PTS system,): 3 of 15 genomes (LEUM_1270, LJ1653, LSEI_0562)
- fmpE (Predicted mannose specific PTS system, putative EII component): 3 of 15 genomes (LEUM_1269, LJ1652, LSEI_0563)
- LVIS_0440 (H+/gluconate symporter related permease): 3 of 15 genomes (LEUM_0501, OEOE_1670, LVIS_0440)
- ulaG (Probable L-ascorbate-6-phosphate lactonase UlaG (EC 3.1.1.-) (L-ascorbate utilization protein G)): 3 of 15 genomes (LEUM_1998, LSEI_2739, LGG_02733)
- ulaC (Ascorbate-specific PTS system, EIIA component (EC 2.7.1.-)): 3 of 15 genomes (LEUM_1997, LSEI_2738, LGG_02732)
- ulaA (Ascorbate-specific PTS system, EIIC component): 3 of 15 genomes (LEUM_1996, LSEI_2737, LGG_02731)
- ulaB (Ascorbate-specific PTS system, EIIB component (EC 2.7.1.69)): 3 of 15 genomes (LEUM_1995, LSEI_2736, LGG_02730)
- cad (Predicted pheromone precursor lipoprotein, related to Cad): 3 of 15 genomes (OEOE_1090, LSEI_2296, LGG_02307)
- melB2 (Sugar transport protein): 3 of 15 genomes (lp_3626, LAF_0738, LAR_0079)
- rbsU (Ribose uptake protein RbsU (TC 2.A.7.5)): 3 of 15 genomes (lp_3658, PEPE_1697, LSA0200)
- mtlR (Mannitol operon antiterminator, BglG family): 3 of 15 genomes (lp_0231, LSEI_2887, LGG_02911)
- licT (Beta-glucoside bgl operon transcriptional antiterminator, BglG family): 3 of 15 genomes (lp_3529, LJ0623, LBA0724)
- rhaY (Predicted L-rhamnose permease RhaY): 3 of 15 genomes (lp_3596, LSL_1751, LGG_02691)
- rhaB (Rhamnulokinase (EC 2.7.1.5)): 3 of 15 genomes (lp_3595, LSL_1752, LGG_02690)
- rhaU (L-rhamnose 1-epimerase (EC 5.1.3.-)): 3 of 15 genomes (lp_3594, LSL_1753, LGG_02689)
- rhaA (L-rhamnose isomerase (EC 5.3.1.14)): 3 of 15 genomes (lp_3593, LSL_1754, LGG_02688)
- rhaD (Rhamnulose-1-phosphate aldolase (EC 4.1.2.19)): 3 of 15 genomes (lp_3592, LSL_1755, LGG_02687)
- bglP (Beta-glucoside-specific PTS system, IIBCA component (EC 2.7.1.69)): 3 of 15 genomes (lp_0905, LJ0543, LBA1707)
- bglH (6-phospho-beta-glucosidase (EC 3.2.1.86)): 3 of 15 genomes (lp_0906, LJ0544, LBA1706)
- glclP (Beta-glucosides PTS, EIIBCA (EC 2.7.1.69)): 3 of 15 genomes (lp_3133, LJ1261, LBA1478)
- glcT (Beta-glucoside bgl operon antiterminator, BglG family): 3 of 15 genomes (lp_3131, LJ1262, LBA1479)
- yxjF (Predicted short-chain alcohol dehydrogenase): 3 of 15 genomes (lp_0060, LSEI_0715, LGG_00704)
- srlR (Glucitol operon activator protein): 3 of 15 genomes (lp_3655, LSL_1892, LGG_02720)
- srlA (Glucitol/sorbitol-specific PTS system, IIC component (EC 2.7.1.69)): 3 of 15 genomes (lp_3654, LSL_1891, LGG_02719)
- srlE (Glucitol/sorbitol-specific PTS system, IIBC components (EC 2.7.1.69)): 3 of 15 genomes (lp_3653, LSL_1890, LGG_02718)
- srlB (Glucitol/sorbitol-specific PTS system, IIA component (EC 2.7.1.69)): 3 of 15 genomes (lp_3652, LSL_1889, LGG_02717)
- agl (Oligo-1,6-glucosidase (EC 3.2.1.10)): 3 of 15 genomes (LJ0211, LBA1872, lhv_2002)
- rafR (Raffinose utilization transcriptional regulator RafR, AraC family): 3 of 15 genomes (LJ0259, LBA1443, PEPE_0511)
- simA (Maltose-6'-phosphate glucosidase (EC 3.2.1.122)): 3 of 15 genomes (LJ0635, LBA1689, LSEI_0369)
- ackB (Acetate kinase (EC 2.7.2.1)): 3 of 15 genomes (LJ0485, LBA1873, lhv_2003)
- ldh (L-lactate dehydrogenase (EC 1.1.1.27)): 3 of 15 genomes (LBA0271, LSEI_2549, LGG_02523)
- fbp (Fructose-1,6-bisphosphatase, Bacillus type (EC 3.1.3.11)): 3 of 15 genomes (PEPE_0144, LSEI_2045, LGG_02032)
- lrgA (Antiholin-like protein LrgA): 3 of 15 genomes (PEPE_0697, LVIS_0621, LAR_0851)
- lrgB (LrgA-associated membrane protein LrgB): 3 of 15 genomes (PEPE_0698, LVIS_0620, LAR_0852)
- ycbB (Signal transduction response regulator): 3 of 15 genomes (PEPE_1632, LAF_0297, LVIS_2030)
- ptcA (Putrescine carbamoyltransferase (EC 2.1.3.6)): 3 of 15 genomes (PEPE_0189, LSA0067, LVIS_2210)
- aguD (Agmatine:putrescine antiporter): 3 of 15 genomes (PEPE_0190, LSA0068, LVIS_2209)
- aguA1 (Agmatine iminohydrolase (EC 3.5.3.12)): 3 of 15 genomes (PEPE_0191, LSA0070, LVIS_2208)
- arcC2 (Carbamate kinase (EC 2.7.2.2)): 3 of 15 genomes (PEPE_0192, LSA0071, LVIS_2207)
- aguA2 (Agmatine iminohydrolase (EC 3.5.3.12)): 3 of 15 genomes (PEPE_0193, LSA0072, LVIS_2206)
- LVIS_2205 (Transcriptional regulator, RpiR family): 3 of 15 genomes (PEPE_0194, LSA0073, LVIS_2205)
- arcA (Arginine deiminase (EC 3.5.3.6)): 3 of 15 genomes (PEPE_1629, LAF_0300, LAR_0435)
- LBA0143 (Maltodextrin glucosidase (EC 3.2.1.20); Alpha-glucosidase, family 31 of glycosyl hydrolase): 3 of 15 genomes (LSEI_2769, lhv_0152, LGG_02762)
- LVIS_0438 (Hypothetical protein): 2 of 15 genomes (LEUM_0499, LVIS_0438)
- LVIS_0441 (2-dehydro-3-deoxygluconokinase): 2 of 15 genomes (LEUM_0502, LVIS_0441)
- ulaD (3-keto-L-gulonate 6-phosphate decarboxylase (EC 4.1.1.85)): 2 of 15 genomes (LEUM_1994, LSEI_2735)
- scrT (Predicted sucrose permease): 2 of 15 genomes (LEUM_0383, LAR_1453)
- scrP (Sucrose phosphorylase (EC 2.4.1.7)): 2 of 15 genomes (LEUM_0384, LAR_1452)
- fucR (L-fucose utilization transcriptional regulator FucR, DeoR family): 2 of 15 genomes (lp_3598, LGG_02680)
- agl4 (Oligo-1,6-glucosidase (EC 3.2.1.10)): 2 of 15 genomes (lp_0189, PEPE_0521)
- pgm (Phosphoglucomutase (EC 5.4.2.2)): 2 of 15 genomes (lp_0764, LGG_00921)
- rbsA (Ribose ABC transport system, ATP-binding protein RbsA (TC 3.A.1.2.1)): 2 of 15 genomes (LBA1483, LSEI_0308)
- rbsC (Ribose ABC transport system, permease protein RbsC (TC 3.A.1.2.1)): 2 of 15 genomes (LBA1482, LSEI_0309)
- xylR (Xylose repressor XylR, ROK family): 2 of 15 genomes (PEPE_0186, LVIS_0464)
- arcB (Ornithine carbamoyltransferase (EC 2.1.3.3)): 2 of 15 genomes (PEPE_1631, LAF_0298)
- arcC (Carbamate kinase (EC 2.7.2.2)): 2 of 15 genomes (PEPE_1630, LAF_0299)
- argR (Arginine metabolism regulator ArgR): 2 of 15 genomes (LAF_1823, LAR_0436)
- mmgB (3-hydroxybutyryl-CoA dehydrogenase (EC 1.1.1.157); 3-hydroxyacyl-CoA dehydrogenase (EC 1.1.1.35)): 2 of 15 genomes (LAF_0998, LSL_0136)
- arcT (Xaa-His dipeptidase (EC 3.4.13.3)): 2 of 15 genomes (LVIS_2032, LAR_1454)
- LEUM_2039 (Predicted transcriptional regulator of FeS culster biosynthesis, XRE family): 1 of 15 genomes (LEUM_2039)
- melA (Alpha-galactosidase (EC 3.2.1.22)): 1 of 15 genomes (LEUM_0882)
- LAF_1741 (Hypothetical protein): 1 of 15 genomes (lp_0499)
- malX (Maltose/maltodextrin ABC transporter, substrate-binding protein): 1 of 15 genomes (lp_0175)
- malC (Maltose/maltodextrin ABC transporter, permease protein 1): 1 of 15 genomes (lp_0176)
- malD (Maltose/maltodextrin ABC transporter, permease protein 2): 1 of 15 genomes (lp_0177)
- malA (Maltodextrose utilization protein MalA): 1 of 15 genomes (lp_0178)
- gmuC (PTS system, Oligo-beta-mannoside permease IIC component): 1 of 15 genomes (lp_0439)
- bglA2 (Beta-glucosidase (EC 3.2.1.21); 6-phospho-beta-glucosidase (EC 3.2.1.86)): 1 of 15 genomes (lp_3132)
- msmX (Multiple sugar ABC transporter, permease protein 2): 1 of 15 genomes (lp_3644)
- msmY (Multiple sugar ABC transporter, permease protein 1): 1 of 15 genomes (lp_3643)
- msmZ (Multiple sugar ABC transporter, substrate-binding protein): 1 of 15 genomes (lp_3642)
- rbsB (Ribose ABC transport system, periplasmic ribose-binding protein RbsB (TC 3.A.1.2.1)): 1 of 15 genomes (LBA1481)
- msmE (Multiple sugar ABC transporter, substrate-binding protein): 1 of 15 genomes (LBA1442)
- msmF (Multiple sugar ABC transporter, permease protein 2): 1 of 15 genomes (LBA1441)
- msmG (Multiple sugar ABC transporter, permease protein 1): 1 of 15 genomes (LBA1440)
- rpe (Ribulose-phosphate 3-epimerase (EC 5.1.3.1)): 1 of 15 genomes (LSL_1807)
- LSL_1296 (Hypothetical protein): 1 of 15 genomes (LSL_1296)
- lacLM (Beta-galactosidase large subunit (EC 3.2.1.23) / Beta-galactosidase small subunit (EC 3.2.1.23)): 1 of 15 genomes (LSL_0376)
- ycbA (Signal transduction histidine kinase): 1 of 15 genomes (LVIS_2029)
- fucI (L-fucose isomerase (EC 5.3.1.25)): 1 of 15 genomes (LGG_02685)
- fucK (L-fuculokinase (EC 2.7.1.51)): 1 of 15 genomes (LGG_02684)
- fucT (Predicted fucose transporter): 1 of 15 genomes (LGG_02683)
- fucU (L-fucose mutarotase (EC 5.1.3.n2)): 1 of 15 genomes (LGG_02682)

Regulog: CcpA - Lactobacillaceae
Biological process: Carbon catabolism
Effector: HPr, phosphocarrier protein; Fructose-1,6-bisphosphate
Regulator family: LacI
